# CDK8 (cyclin dependent kinase 8)

Organism: Homo sapiens
Source: PhosphoSitePlus kinase-substrate dataset
Notation: residue and position, then seven residues on each side, with modifiable residues in lower case

Substrates (7):
- CCNH (cyclin H): S304 yEDDDyVsKKsKHEE (in vivo and in vitro); S5 ___MYHNsSQkRHWT (in vivo and in vitro)
- E2F1 (E2F transcription factor 1): S375 PVDEDRLsPLVAADS (in vivo and in vitro)
- H3C1 (H3 clustered histone 1): S10 tkQtArkstGGkAPr in Histone (in vivo and in vitro)
- NOTCH1 (notch receptor 1): S2513 EHPFLtPsPEsPDQW (in vivo and in vitro); T2511 VPEHPFLtPsPEsPD (in vivo and in vitro); S2516 FLtPsPEsPDQWsss (in vivo)
- SMAD1 (SMAD family member 1): S195 PNSSYPNsPGSSSSt (in vitro); S187 NSHPFPHsPNSSYPN (in vitro); S206 SSStYPHsPTSSDPG (in vivo and in vitro); S214 PTSSDPGsPFQMPAD (in vitro)
- SMAD3 (SMAD family member 3): T179 PQSNIPEtPPPGYLS (in vivo and in vitro); S213 NLsPNPMsPAHNNLD (in vitro); S208 DAGsPNLsPNPMsPA (in vitro)
- STAT1 (signal transducer and activator of transcription 1): S727 TDNLLPMsPEEFDEV in STAT1_TAZ2bind (in vivo and in vitro)
